Lev-EIIBCD (cpd16173) in ModelSEED biochemistry

Formed in:
- D-Fructose [outside] + Lev-EIIBCD-phosphate [inside] <=> D-fructose-6-phosphate [inside] + Lev-EIIBCD [inside] (rxn11096)
- D-Mannose [inside] + Lev-EIIBCD-phosphate [outside] <=> D-mannose-6-phosphate [outside] + Lev-EIIBCD [outside] (rxn11143)
Consumed in:
- Lev-EIIBCD + Lev-EIIA-phosphate <=> Lev-EIIBCD-phosphate + Lev-EIIA (rxn11121)